(6E)-8-Oxogeraniol
KEGG compound C20223

## Properties
- Formula: C10H16O2
- Exact mass: 168.1150
- Mol weight: 168.23

## Reactions
- (6E)-8-Hydroxygeraniol + NADP+ <=> (6E)-8-Oxogeraniol + NADPH + H+ (R09928, EC 1.1.1.324)
- (6E)-8-Oxogeraniol + NADP+ <=> (6E)-8-Oxogeranial + NADPH + H+ (R09929, EC 1.1.1.324)

## Classification
- Lipids > PR  Prenol lipids > PR01 Isoprenoids > PR0102 C10 isoprenoids (monoterpenes) > PR010201 Acyclic monoterpenoids

## Cross-references
- PubChem: 163311966
